Reaction: diphosphate (MNXM11) + AMP (MNXM728294) + RNA terminal-2',3'-cyclic-phosphate (MNXM741548) = ATP (MNXM3) + RNA 3'-terminal-phosphate (MNXM93895)
Not balanced or not checked.
Compounds:
- diphosphate (MNXM11; chebi:33019), HO7P2, charge -3, SMILES [H]OP(=O)([O-])OP(=O)([O-])[O-]
- AMP (MNXM728294; chebi:456215), C10H12N5O7P, charge -2, SMILES NC1=NC=NC2=C1N=CN2[C@@H]1O[C@H](COP(=O)([O-])[O-])[C@@H](O)[C@H]1O
- RNA terminal-2',3'-cyclic-phosphate (MNXM741548; seedM:cpd12517)
- ATP (MNXM3; chebi:30616), C10H12N5O13P3, charge -4, SMILES NC1=NC=NC2=C1N=CN2[C@@H]1O[C@H](COP(=O)([O-])OP(=O)([O-])OP(=O)([O-])[O-])[C@@H](O)[C@H]1O
- RNA 3'-terminal-phosphate (MNXM93895; keggC:C03638), C15H26O19P3*3, charge 0, SMILES [*][C@@H]1O[C@H](COP(=O)(O)O[C@H]2[C@@H](O)[C@H]([*])O[C@@H]2COP(=O)(O)O[C@H]2[C@@H](O)[C@H]([*])O[C@@H]2CO)[C@@H](OP(=O)(O)O)[C@H]1O

The same reaction in each source database:
- ModelSEED: ATP + RNA 3'-terminal-phosphate = PPi + AMP + H+ + RNA terminal-2',3'-cyclic-phosphate

Names: RNA-3'-phosphate:RNA ligase (cyclizing, AMP-forming); R04274; RNA 3'-terminal-phosphate cyclase (ATP)
EC numbers: 6.5.1.4 (RNA 3'-terminal-phosphate cyclase (ATP))
Source identifiers: ModelSEED rxn06634
MetaNetX MNXR148631
